Glyoxylate Metabolism in an organism that the file does not name
Subsystem of Published model iAN840m, a genome-scale metabolic model of an organism that the file does not name. It holds 1 reaction and 1 gene.
The model file names no subsystems; reactions are grouped by the subsystem or pathway that their identifiers have in BiGG, VMH, KEGG or MetaCyc, so a group may be only a fragment of its pathway.

1. glycerate_kinase (GLYCK), EC 2.7.1.31
   ATP_C10H12N5O13P3 + R Glycerate => 3 Phospho D glycerate + ADP_C10H12N5O10P2 + H_H  (cytosol)
   Genes: glxK